Curated chemical-gene interactions, Comparative Toxicogenomics Database
Organism: Xenopus laevis

Interactions in context:
- the compound results in decreased activity of [GRIN1 protein binds to GRIN2A protein] (PMID 11090101)
- the compound results in decreased activity of [GRIN1 protein binds to GRIN2B protein] (PMID 11090101)

Compound: 1,1,1-trichloroethane (MeSH C024566)
